Decreased, steroidogenic protein expression leads to Decrease, circulating testosterone levels
Key event relationship 3168, AOP-Wiki
Upstream event: Decreased, steroidogenic protein expression
Downstream event: Decrease, circulating testosterone levels

Taxa (evidence): mammals (moderate)
Life stages: All life stages (moderate)
Sex: Unspecific (moderate)

Part of:
- Decreased, Chicken Ovalbumin Upstream Promoter Transcription Factor II (COUP-TFII) leads to Impaired, Spermatogenesis (AOP 526)

Description:
In this key event relationship we are focused on the decrease in activity of steroidogenesis genes involved in the synthesis of steroid compounds and corresponding decrease in testosterone levels. Steroidogenesis is the process of generating biological hormones starting from cholesterol as precursor to create a variety of steroid structures via enzyme catalyzed reactions. A large number of genes are involved in regulating steroidogenesis, so here we present evidence from available empirical studies. Decreased testosterone levels are most often noted as resulting from decreases in activities of enzymes in the StAR, Cyp11, Cyp17, p450, HSD3β, and SR-B1 gene families within the steroid biosynthesis pathway, resulting in decreased precursor steroid compounds.
Decreased steroidogenesis rates of androgens has been linked to malformation of reproductive organs and decreased reproduction function through decreased testosterone levels (see Palermo et al. 2021 for review with focus on exposure to phthalates).

Evidence collection:
This Key Event Relationship was developed as part of an Environmental Protection Agency effort to represent putative AOPs from peer-reviewed literature which were heretofore unrepresented in the AOP-Wiki. Palermo et al. (2021) focused on identifying Adverse Outcome Pathways associated with adverse male reproductive outcomes from phthalate exposure through review of existing literature, and provided initial network analysis.
Authors of KER 3168 did a further evaluation of published peer-reviewed literature to provide additional evidence in support of the key event relationship.

Biological plausibility:
Predominantly in laboratory mammal studies, enzyme activity has been studied via toxicant exposure as well as contrasting wild-type strains to strains with knockout gene function, and consistently shown decreased testosterone levels. Decreases in levels of steroid precursors lead to decreased testosterone levels.

Empirical evidence:
Species | Duration | Dose | Decreased Steroidogenic Enzymes? | Decreased Testosterone? | Summary | Citation
Mouse (Mus musculus) | 4-6 months | Gene knockout study | yes | yes | Wild-type and Cyp17a1 knock out-mice, decreased Cyp17a1 gene expression (involved in steroid biosynthesis) and decreased testosterone levels in XY mice. | Aherrarhou et al. (2020)
Rat (Rattus norvegicus) | 7 days | 500 mg/kg/day DBP in utero | yes | yes | Crl:CD(SD)BR rats, decreased steroidogenic acute regulatory (STAR) gene expression, hormone levels of p450scc, 3B-HSD, P450c17 involved in steroid biosynthesis and resulting decreased testosterone levels. | Barlow et al. (2003)
Rat (Rattus norvegicus) | 15 days | 10,30,100,300 mg/kg/day DEHP in utero | yes | yes | Wistar rats, dose-dependent decrease in gene and protein expression of StAR, PBR, P450scc, decreased SR-B1 and P450c17 gene expression (involved in steroid biosynthesis) and resulting decreased testosterone levels | Borch et al. (2006)
Rat (Rattus norvegicus) | 3 days | 1,10,100 uM explanted fetal testes | yes | yes | Sprague-Dawley rats, dose-dependent effect on Cyp17a1 gene expression and protein levels, decreased gene expression of FDX1 (involved in steroid biosynthesis) and corresponding decreases in testosterone levels. | Chauvigné et al. (2011)
Mouse (Mus musculus) | 50 days | NR dose, sodium arsenite exposure in utero | yes | yes | CD-1 mice, decreased Star gene expression involved in steroid biosynthesis, resulting decrease in testosterone levels | Clark et al. (2007)
Rat (Rattus norvegicus) | 5 days | 100,500 mg/kg DBP, 100 ug/kg dexamethasone and mixture of DBP and dexamethasone in utero | yes | yes | Wistar rats, dose-dependent decrease in gene expression of StAR, CYP11A1 (involved in steroid biosynthesis) and resulting decrease in testosterone levels. | Drake et al. (2009)
Rat (Rattus norvegicus) | 5 days in utero; juvenile - adulthood | 0,11,33,300 mg/kg/d DPeP in utero and juvenile-adulthood | yes | yes | Harlan Sprague-Dawley rats, dose-dependent decrease in gene expression of Cyp11b1, StAR, Cyp17a1, Cyp11a1, Hsd3b, other genes involved in steroid biosynthesis and resulting decrease in testosterone levels. | Gray et al. (2016)
Rat (Rattus norvegicus) | 5 days | 100,300,600,900 mg/kg/d DHeP, DHP in utero | yes | yes | Sprague-Dawley rats, dose-dependent decrease in gene expression of Star, Cyp11a1, Hsd3b, Cyp17a1, Cyp11b1 (involved in steroid biosynthesis) and resulting decrease in testosterone levels. | Hannas et al. (2012)
Rat (Rattus norvegicus) | 24 hours | 100, 500 mg/kg DEP in utero | yes | yes | Sprague-Dawley rats, dose-dependent decrease in gene expression of SR-B1, StAR, CYP17A1, CYP11A1 (involved in steroid biosynthesis) and resulting decrease in testosterone levels. | Kuhl et al. (2007)
Rat (Rattus norvegicus) | 6 days | 0.01,0.1,1,10,100,1000 mg/kg/day DPT in utero | Yes | Yes | Sprague-Dawley rats, dose-dependent decrease in gene expression of SR-B1, StAR, P450scc, CYP17, 3βHSD involved in steroid biosynthesis, dose-dependent decrease in protein of SR-B1, STAR, P450scc, CYP17 and resulting decreased testosterone levels. | Lehman et al. (2004)
Mouse (Mus musculus) | 40 days | Knock-out gene study | yes | yes | CD1-mice, various cell lines with wild-type and knock-out gene expression, decreased steroidogenic acute regulatory (STAR) gene expression and resulting decreased testosterone levels. | Mendoza-Villarroel et al. (2014)
Mouse (Mus musculus) | 3 months | 1 mg/50 g bw tamoxifen for 5 consecutive days in utero, knock-out gene study, juvenile exposure. | yes | yes | COUP-TFII flox/flox mice and CAGG-Cre-ERTM mice, tamoxifen exposure, decreased 3β-HSD, 450Scc, and CYP17 gene expression, genes related to steroid biosynthesis and resulting decreased testosterone levels. | Qin et al. (2008)
Rat (Rattus norvegicus) | 6 days | 500 mg/kg/day DBP in utero | yes | yes | Sprague-Dawley rats, decreased gene and protein expression SR-B1, StAR, SCC, CYP17 (related to steroid biosynthesis) and resulting decreased testosterone levels, additional experiment showed restoration of SR-B1, StAR, SCC, CYP17 protein levels after 48 hours withdrawal of DBP | Thompson et al. (2004)
Rat (Rattus norvegicus) | 8 days | 20, 100, 500 mg/kg/day DBP, 100 ug/kg/day dexamethasone, 100 ug/kg diethylstilbestrol every other day, mixture 500 mg/kg/day DBP plus 100 ug/kg day dexamethasone in utero | yes | yes | Wistar rats, dose-dependent response decreased STAR, CYP17, CYP11 gene expression, genes related to steroid biosynthesis and resulting decreased testosterone levels. | van den Driesche et al. (2012)

Taxonomic applicability:
Life Stage: Applies to all life stages.
Sex: Applies to both males and females.
Taxonomic: Most representative studies have been done in mammals (humans, lab mice, lab rats); plausible for all vertebrates.

References:
Aherrarhou, R., Kulle, A.E., Alenina, N., Werner, R., Vens-Cappell, S., Bader, M., Schunkert, H., Erdmann, J., and Aherrarhou, Z. 2020. Nature Scientific Reports 10: 8792.
Barlow, N.J., Phillips, S.L., Wallace, D.G., Sar, M., Gaido, K.W., and Foster, P.M.D. 2003. Quantitative Changes in Gene Expression in Fetal Rat Testes following Exposure to Di(n-butyl) Phthalate. Toxicological Sciences 73: 431-451.
Borch, J., Metzdorff, S.B., Vinggard, A.M., Brokken, L., and Dalgaard, M. 2006. Mechanisms underlying the anti-androgenic effects of diethylhexyl phthalate in fetal rat testis. Toxicology 223 (2006) 144–155.
Chauvigné, F., Plummer, S., Lesné, L., Cravedi, J.-P., Dejucq-Rainsford, N., Fostier, A., and Jégou, B. 2011. Mono-(2-ethylhexyl) Phthalate Directly Alters the Expression of Leydig Cell Genes and CYP17 Lyase Activity in Cultured Rat Fetal Testis. Public Library of Science One 6(11): e27172.
Clark, B.J. and Cochrum, R.K. 2007. The Steroidogenic Acute Regulatory Protein as a Target of Endocrine Disruption in Male Reproduction. Drug Metabolism Reviews 39(2-3): 353-370.
Drake, A.J., van den Driesche, S., Scott, H.M., Hutchinson, G.R., Seckl, J.R. and Sharpe, R.M. 2009. Glucocorticoids Amplify Dibutyl Phthalate-Induced Disruption of Testosterone Production and Male Reproductive Development. Endocrinology 150(11): 5055–5064.
Gray, Jr., L.E., Furr, J., Tatum-Gibbs, K.R., Lambright, C., Sampson, H., Hannas, B.R., Wilson, V.S., Hotchkiss, A., and Foster, P.M.D. 2016. Establishing the “Biological Relevance” of Dipentyl Phthalate Reductions in Fetal Rat Testosterone Production and Plasma and Testis Testosterone Levels. Toxicological Sciences 149(1): 178–191.
Hannas, B.R., Lambright, C.S., Furr, J., Evans, N. Foster, P.M.D., Gray, E.L., and Wilson, V.S. 2012. Genomic Biomarkers of Phthalate-Induced Male Reproductive Developmental Toxicity: A Targeted RT-PCR Array Approach for Defining Relative Potency. Toxicological Sciences 125(2): 544–557.
Kuhl, A.J., Ross, S.M., and Gaido, K.W. 2007. CCAAT/Enhancer Binding Protein β, But Not Steroidogenic Factor-1, Modulates the Phthalate-Induced Dysregulation of Rat Fetal Testicular Steroidogenesis. Endocrinology 148(12): 5851–5864.
Lehmann, K.P., Phillips, S., Sar, M., Foster, P.M.D., and Gaido, K.W. 2004. Dose-Dependent Alterations in Gene Expression and Testosterone Synthesis in the Fetal Testes of Male Rats Exposed to Di (n-butyl) phthalate. Toxicological Sciences 81: 60-68.
Mendoza-Villarroel, R.E., Robert, N.M., Martin, L.J., Brousseau, C., and Tremblay, J.J. 2014. The Nuclear Receptor NR2F2 Activates Star Expression and Steroidogenesis in Mouse MA-10 and MLTC-1 Leydig Cells. Biology of Reproduction 91(1) Article 26: 1-12.
Palermo, C.M., Foreman, J.E., Wikoff, D.S., and Lea, I. 2021. Development of a putative adverse outcome pathway network for male rat reproductive tract abnormalities with specific considerations for the androgen sensitive window of development. Current Research in Toxicology 2: 254–271.
Qin, J., Tsai, M.-J., and Tsai S.Y. 2008. Essential Roles of COUP-TFII in Leydig Cell Differentiation
and Male Fertility. Public Library of Science One 3(9): e3285.
Thompson, C.J., Ross, S.M., and Gaido, K.W. 2004. Di(n-Butyl) Phthalate Impairs Cholesterol Transport and Steroidogenesis in the Fetal Rat Testis through a Rapid and Reversible Mechanism. Endocrinology 145(3):1227–1237.
van den Driesche, S., Walker, M., McKinnel, C., Scott, HM., Eddie, S.L., Mitchell, R.T., Seckl, J.R., Drake, A.J., Smith, L.B., Anderson, R.A., and Sharpe, R.M. 2012. Proposed Role for COUP-TFII in Regulating Fetal Leydig Cell Steroidogenesis, Perturbation of Which Leads to Masculinization Disorders in Rodents. Public Library of Science One 7(5): e37064.
NOTE: Italics indicate edits from John Frisch